Organism: Bos taurus
Type: enzyme
General function: Involved in protein binding
Specific function: During embryonic development, interferes with neural crest formation. Inhibits AP2 transcriptional activity by interaction with its activation domain (By similarity).

Associated metabolites
Potassium

Protein: BTB/POZ domain-containing protein KCTD15 (gene KCTD15, UniProt Q0VD00, BMDBP02622)